# CYP26B1
Organism: Homo sapiens
Identifier: Q9NR63
Protein name: Cytochrome P450 26B1

Regulation collected from pathway and interaction resources:
- E2F4 (Transcription factor E2F4) regulates transcription of CYP26B1 [HTRIdb; PMID 17531812]
- FOXL2 (Forkhead box protein L2) represses transcription of CYP26B1 [ExTRI, NTNU.Curated; PMID 21757499]
- SOX9 (Transcription factor SOX-9) induces transcription of CYP26B1 [ExTRI, NTNU.Curated; PMID 21757499]

Intercellular roles and location: intracellular, receptor, transmembrane